bisphenol A (part 5 of 7)
Danio rerio, Comparative Toxicogenomics Database, MeSH C006780

- pcdh1g3, pcdh1g30, pcdh2a22, pcloa, pcm1, pdlim3a, phf20a, plch2b, plxnb1b, postnb, ppp3cb, prdm14, prkcba, proser1, prpf38b, prxl2b, ptdss1b, pth3r, rap1gap2b, rassf2b, rbbp4, rgp1, rhbdf1a, ripk4, rlf, rnf145b, ror2, rtn1b, scn8aa, sec14l8, sema3aa, sfxn1, shtn1, slc24a2b, slc3a2b, slc44a1b, slc46a3, slc5a3a, slx4, smarcc2, smcr8b, smu1a, sort1a, spag1b, stab1, stard13b, stim2a, stk38b, supt20h, syne2a, synpo, tet3, tfip11, tiam1a, tlr5b, tmcc1b, tmco6, lyset, tmem45b, tmem88b, tmod1, tnrc6c1, tob1b, tomm40, tox4a, tp53bp2b, tprb, tpst1l, trioa, trpc4a, tsfm, tsga10, ttbk1b, ttn.1, ttyh3b, tuba1c, uba3, ubp1, ubr4, vill, vps13d, wdr90, wnt11, xpa, xpo1b, ypel2a, zbtb11, zbtb8b, zhx3b, zmynd8, znf710b (PMID 30906313)

Bisphenol A results in decreased methylation of exon:
- abcc1, abcc13, abcc2, acap1, actr3b, adamts9, adck5, adra1ab, ahcyl1, aifm5, aldh3b4, arfgef1, arhgap23a, arsh, asic4b, astn1, atp2b1a, atp9a, bbs9, bicc1a, brinp2, abtb3a, cacng5b, cadpsb, casp20, ccdc22, cd226, cdk5r1a, cdv3, celsr1b, chd3, chmp4c, cln3, cnnm1, cntnap5l, col5a1, coro1a, cpne3, cpsf1, cwf19l1, ddhd2, ddx4, dgkza, dip2bb, dipk1b, dipk1c, diras1b, dis3l2, dlgap1a, dlk2, dnmt3ba, dock9b, dpyda, dus1l, e2f3, eef1b2, efr3a, egr1, enkur, epha2a, eppk1, eps8l3a, f13a1a.1, fbxl5, fbxo44.1, fkbp1ab, foxj1a, ftr57, gabra1, gadd45ab, ganabb, gcat, gli3, glmnb, grin3bb, hemk1, hmcn1, icam3, inpp5d, irf2bp1, itga3a, kank2, kat2a, kcnh7a, kdm5bb, kif1aa, klf8, klhl29, kmt2ca, kmt5c, kpna2, l1camb, lars1b, ldlrap1a, lgals3bp.1, lgi3, LOC797812, lrrc7, lss, map4k3b, mapk4, matn1, mdh2, mkrn4, mmp25a, mppe1, mrgbp, myhz1.2, mylipa, nanog, neurl1b, nkx2.2b, nme7, nomo, nr2c1, nrd1a, nrxn1b, nudt19, nup98, oit3, olfcq10, opn4.1, or41a1, otog, oxsr1b, papss2a, pax1a, pax1b, pck2, pcnt, pde7a, phox2bb, picalmb, pithd1, pola1, pole, ppdpfa, ppp2r5ea, prex2, prmt1, prox1a, prr12b, psip1b, psmd4a, rab44, rad50, ralgapa2, rasal2, rbm10, rgs11 (PMID 30906313)
- rgs20, rnaset2, rpf1, rprd2a, rreb1a, rttn, rxrgb, satb1a, scaf1, sdk1a, sec24d, selp, sema5a, slc17a7b, slc47a2.2, slc4a10a, slc6a22.1, slc8a1b, smg6, srsf3a, ssh2b, ssr2, st3gal7, st6galnac3, sulf1, sync, syngr3b, tasorb, tcf3b, tdrd6a, tec, terf1, thbs3b, tlcd1, tm9sf3, tmco4, tmem200b, tmprss15, tnfsf10l3, trpc2b, ttc4, tubb6, txlnba, ugt5g1, vps41, vwa10.1, wnt5b, xrcc2, yars1, zfhx4, znf648 (PMID 30906313)

Bisphenol A results in increased methylation of 3' UTR:
- abtb1, acat1, adprm, akr7a3, aldh1l1, aldob, arpc4, asah1b, atf6, atxn7, bach1b, bbs1, boka, cacna2d3, ccsapa, clp1, cnpy2, cxcl8a, cyb5r3, dcps, dctn4, dhx33, dmtf1, dvl3a, edem2, eevs, eif2b4, ergic1, etnk1, fam193b, fam199x, fat1a, fgf13b, ganabb, guf1, h2ax1, hdlbpa, hgsnat, hnrnph1l, irf2b, itpr1b, kansl1b, kctd7, kdm3b, kirrel1a, knstrn, lbx2, letm2, lhfpl6, lpp, lrig1, lrrtm2, lurap1, marveld3, mast3b, mcf2lb, mipa, mpx, mrnip, mrpl22, mrto4, mtcl2, aspnat, nav1b, neurl1b, nkx2.2a, nle1, nlgn2a, nsg2, opn1mw3, patz1, pbrm1l, pcdh1g1, pcdh1g11, pcdh1g18, pcdh1g2, pcdh1g26, pcdh1g29, pcdh1g3, pcdh1g30, pcdh1g31, pcdh1g32, pcdh1g33, pcdh1g9, pcdh1g27, pcdh1g28, pcdh20, pcdh2a33, pcxa, pdlim3a, phactr3a, phf13, phtf1, pknox2, pof1b, ppp1r13bb, ppp1r9ba, prkchb, prpf38b, ptp4a3a, ptpn4a, qtrt2, rbbp9, rdh5, rfxap, rnpc3, rxfp2a, scn4ab, sh3pxd2b, sirt7, six1b, slc2a9l1, slc4a8, smad9, smtna, snx8b, sox14, srsf3a, stra6l, stx5al, tbr1b, tfeb, tiam1a, tlr5b, tmem243b, tmem94, tmtc1, tnip1, trim37, trpc4a, tspan13a, unm_sa1614, usp21, usp25, vps36, wdr55, xrn2, zcrb1, zdhhc5b (PMID 30906313)

Bisphenol A results in decreased methylation of 3' UTR:
- adcyap1b, agpat2, aldh6a1, amfrb, ankha, ankrd40, areg, arl3l1, asip2b, atp1b1b, baiap2a, btr33, cadpsa, cemip, cenpf, cfap99, chd2, chst15a, clec19a, cog1, coro2ba, cox16, dazap2, dipk1c, dnmt3ba, efnb3a, eif4ba, enpp1, epha2a, epyc, etnppl, eya1, fam162a, sack1b, fen1, fn1b, fosl2, foxp1a, g0s2, gadd45aa, galnt11, gata2b, gdap1, gid8b, grin3bb, gsg1l, gss, h6pd, hgd, ikbke, ino80db, ipo7, irgf1, kdm2ab, klf5l, klhl15, ldb1a, limch1b, lmx1a, lratb.2, lyn, matn1, mbd1a, msh4, msrb2, mthfsd, mtrr, ntng1a, or6at1, or70a17, or80a4, otud3, pak5, pan3, pcdh2g13, pck2, pdgfbb, pdk2b, perp, pi15a, pi15b, pi4k2b, plcd3a, pls1, ppan, ppp3cb, prmt1, prrx1b, pxdc1b, rgs11, rnf6, skic2, slc24a2b, slco2b1, snap29, sp100.3, spag6, srgap2, st6galnac5b, stag1a, steap2, stx1b, sulf1, sult4a1, sync, syngr3a, tagln3b, taok2a, tnfsf12, tnnt3b, tpd52l2b, trim105, txndc5, ublcp1, ugp2b, usp1, usp7, vac14, zcchc2, zcchc24, zfhx4, znf1015, znf148, znf644b (PMID 30906313)

Bisphenol A results in decreased methylation of 5' UTR:
- asph, bend4, bmp6, chst3a, cnksr2b, ddx39b, ddx59, dyrk2, ebf1b, gga1, greb1l, hmgb3b, ifit9, ikbke, lbx2, mgst3a, mllt10, mmp15b, neto1l, nmnat2, nrxn1b, opn1mw2, pdha1b, pdss2, ppp1r26, ppp1r3db, prkar2aa, pvalb6, rbm7, rgs11, rgs20, shroom2a, slc8b1, taf1a, TARDBP, tshz1, uba5 (PMID 30906313)

Bisphenol A results in increased methylation of 5' UTR:
- ap4m1, arl2, auts2a, bscl2, ccdc30, clasp2, cldn5a, cuedc1a, edn3b, ehd1b, fgf20a, gabra6b, glyctk, kcnip3b, ksr1a, mob3c, ndst1b, nrp2a, nsd1a, pcdh18a, plch2b, plp1a, rasd3, rmnd5b, slc2a11a, sptbn1, ttc1, ubl3a (PMID 30906313)

Bisphenol A affects the methylation of promoter:
- amot, ccdc174, cct6a, clk4b, ctdspla, dmtn, esr2a, hmgb3b, ikbke, jag2b, lmod3, nlgn2b, pcdh2g13, phf12a, rbmx2, rnf14, slc25a14, use1, yrk (PMID 30906313)
- dnmt1 (PMID 31272786)

Bisphenol A results in increased expression of protein:
- inhbab, lhcgr (PMID 23851042)
- cyp19a1b (PMID 28728110)
- esr1 (PMID 29397701)
- ezh2 (PMID 37752410)
- gper1 (PMID 30818116)
- il1b (PMID 33254711)
- il6 (PMID 35598417)
- ldha (PMID 37741213)
- oc90 (PMID 21269433)
- oxt (PMID 34808222)
- vtg1 (PMID 21786754)

Bisphenol A affects the methylation of exon:
- acin1b, adamts2a, dmd, grin2ab, magi1b, mia3, pcdh2g13, prickle2b (PMID 30906313)

Bisphenol A results in increased activity of protein:
- esr1, esr2a, esr2b (PMID 22045033)
- cat (PMID 31352104)
- gpx1a (PMID 35835282)
- lyz (PMID 28806546)
- nos2a (PMID 23606268)

Bisphenol A results in decreased activity of protein:
- cat, gsr (PMID 21805498)
- ache (PMID 28793400)
- gda (PMID 36851052)
- gpt (PMID 34775058)

Bisphenol A results in increased expression of:
- ar, cyp19a1b, esr1, hsd3b1 (PMID 26584595)

Bisphenol A binds to protein:
- esr2a, esr2b (PMID 29397701)
- esr1 (PMID 22941308)
- gper1 (PMID 26490843)

Bisphenol A results in decreased expression of protein:
- pcna, PKM (PMID 39855486)
- esr1 (PMID 33254711)
- syn2a (PMID 28793400)

Bisphenol A results in increased phosphorylation of protein:
- mapk1, mapk3 (PMID 26490843)
- MAPK14, rela (PMID 33254711)

Bisphenol A analog results in increased activity of protein:
- esr1, esr2a, esr2b (PMID 36195136)

Bisphenol A affects the activity of protein:
- atp2a1 (PMID 25514059)
- slco1d1 (PMID 25088042)

Bisphenol A affects the methylation of 3' UTR:
- exo1, mxi1 (PMID 30906313)

Bisphenol A results in increased cleavage of protein:
- casp8 (PMID 33254711)

Bisphenol A results in decreased methylation of gene:
- cyp19a1a (PMID 28765074)

Bisphenol A affects the methylation of gene:
- esr1 (PMID 28765074)

Bisphenol A results in increased expression of mRNA alternative form:
- esr1 (PMID 24090614)

Bisphenol A affects the expression of protein:
- vtg1 (PMID 36152365)

Interactions in context:
- Luteolin inhibits the reaction [bisphenol A results in decreased activity of ACHE protein] (PMID 39216304)
- bisphenol A inhibits the reaction [beta-glycerophosphoric acid results in increased expression of ALPL mRNA] (PMID 35780740)
- bisphenol A inhibits the reaction [[6-fluorotestosterone co-treated with Norgestrel] binds to and results in increased activity of AR protein] (PMID 33049310)
- ATP1A1 affects the susceptibility to bisphenol A (PMID 21269433)
- [bisphenol A co-treated with bisphenol B co-treated with bisphenol F co-treated with bisphenol AF] results in decreased expression of ATP2A2A mRNA (PMID 37418940)
- [azo rubin S co-treated with bisphenol A] results in increased expression of BAXA mRNA (PMID 38992409)
- [azo rubin S co-treated with bisphenol A] results in decreased expression of BCL2A mRNA (PMID 38992409)
- [bisphenol A co-treated with bisphenol B co-treated with bisphenol F co-treated with bisphenol AF] results in decreased expression of CACNA1C mRNA (PMID 37418940)
- [bisphenol A co-treated with bisphenol B co-treated with bisphenol F co-treated with bisphenol AF] results in decreased expression of CACNA1G mRNA (PMID 37418940)
- [azo rubin S co-treated with bisphenol A] results in decreased activity of CAT protein (PMID 38992409)
- [bisphenol A co-treated with nonylphenol] results in decreased activity of CAT protein (PMID 21805498)
- [Caffeine co-treated with carbendazim co-treated with 2-hydroxyatrazine co-treated with Diuron co-treated with Malathion co-treated with Estradiol Congeners co-treated with bisphenol A co-treated with fipronil co-treated with Triclosan] results in decreased expression of CAT mRNA (PMID 29960196)
- [Caffeine co-treated with imidacloprid co-treated with 2-hydroxyatrazine co-treated with hexazinone co-treated with tebuthiuron co-treated with Atrazine co-treated with Diuron co-treated with Estriol co-treated with bisphenol A] results in increased expression of CAT mRNA (PMID 29960196)
- [Caffeine co-treated with imidacloprid co-treated with 2-hydroxyatrazine co-treated with tebuthiuron co-treated with Diuron co-treated with bisphenol A] results in decreased expression of CAT mRNA (PMID 29960196)
- [Pam(3)CSK(4) peptide co-treated with bisphenol A] results in decreased expression of CAT mRNA (PMID 28806546)
- [Poly I-C co-treated with bisphenol A] results in decreased expression of CAT mRNA (PMID 28806546)
- [nonylphenol co-treated with bisphenol A] results in increased expression of CXCL18B mRNA (PMID 23606268)
- [Ketoconazole co-treated with bisphenol A] results in decreased expression of CYP17A1 mRNA (PMID 31352099)
- graphene oxide inhibits the reaction [bisphenol A results in increased expression of CYP19A1A mRNA] (PMID 33370691)
- [Ketoconazole co-treated with bisphenol A] affects the expression of CYP19A1A mRNA (PMID 31352099)
- [4-tert-octylphenol co-treated with Estradiol co-treated with bisphenol A] results in increased expression of CYP19A1B mRNA (PMID 23721851)
- [4-tert-octylphenol co-treated with Ethinyl Estradiol co-treated with bisphenol A co-treated with Estrone] results in increased expression of CYP19A1B mRNA (PMID 23721851)
- [bisphenol A co-treated with bisphenol B co-treated with bisphenol F co-treated with bisphenol AF] results in increased expression of CYP19A1B mRNA (PMID 37418940)
- [Caffeine co-treated with carbendazim co-treated with 2-hydroxyatrazine co-treated with Diuron co-treated with Malathion co-treated with Estradiol Congeners co-treated with bisphenol A co-treated with fipronil co-treated with Triclosan] results in increased expression of CYP19A1B mRNA (PMID 29960196)
- [Caffeine co-treated with imidacloprid co-treated with 2-hydroxyatrazine co-treated with hexazinone co-treated with tebuthiuron co-treated with Atrazine co-treated with Diuron co-treated with Estriol co-treated with bisphenol A] results in increased expression of CYP19A1B mRNA (PMID 29960196)
- [Caffeine co-treated with imidacloprid co-treated with 2-hydroxyatrazine co-treated with tebuthiuron co-treated with Diuron co-treated with bisphenol A] results in increased expression of CYP19A1B mRNA (PMID 29960196)
- CYP19A1B protein affects the susceptibility to bisphenol A (PMID 25583509)
- [ESR1 protein co-treated with bisphenol A] results in increased expression of CYP19A1B mRNA (PMID 27047331)
- Flutamide inhibits the reaction [bisphenol A results in increased expression of CYP19A1B mRNA] (PMID 25583509)
- Fulvestrant inhibits the reaction [[bisphenol A co-treated with bisphenol B co-treated with bisphenol F co-treated with bisphenol AF] results in increased expression of CYP19A1B mRNA] (PMID 37418940)
- Fulvestrant inhibits the reaction [bisphenol A results in increased expression of CYP19A1B mRNA] (PMID 22006313, 25583509, 28407500)
- Fulvestrant inhibits the reaction [[ESR1 protein co-treated with bisphenol A] results in increased expression of CYP19A1B mRNA] (PMID 27047331)
- [triclocarban co-treated with bisphenol A] results in decreased expression of CYP19A1B mRNA (PMID 23524099)
- triclocarban inhibits the reaction [bisphenol A results in increased expression of CYP19A1B mRNA] (PMID 22006313)
- [Caffeine co-treated with carbendazim co-treated with 2-hydroxyatrazine co-treated with Diuron co-treated with Malathion co-treated with Estradiol Congeners co-treated with bisphenol A co-treated with fipronil co-treated with Triclosan] results in increased expression of CYP1A mRNA (PMID 29960196)
- [Caffeine co-treated with imidacloprid co-treated with 2-hydroxyatrazine co-treated with hexazinone co-treated with tebuthiuron co-treated with Atrazine co-treated with Diuron co-treated with Estriol co-treated with bisphenol A] results in increased expression of CYP1A mRNA (PMID 29960196)
- [Caffeine co-treated with imidacloprid co-treated with 2-hydroxyatrazine co-treated with tebuthiuron co-treated with Diuron co-treated with bisphenol A] results in increased expression of CYP1A mRNA (PMID 29960196)
- [Ketoconazole co-treated with bisphenol A] results in decreased expression of CYP3A65 mRNA (PMID 31352099)
- [Luteolin co-treated with bisphenol A] results in increased expression of DENND1A mRNA (PMID 39216304)
- bisphenol A binds to and results in increased activity of ESR1 protein (PMID 21269433, 33049310)
- Fadrozole inhibits the reaction [bisphenol A results in increased expression of ESR1 mRNA] (PMID 26653335)
- Fulvestrant inhibits the reaction [bisphenol A results in increased expression of ESR1 mRNA] (PMID 26653335)
- [Ketoconazole co-treated with bisphenol A] results in increased expression of ESR1 mRNA (PMID 31352099)
- bisphenol A binds to and results in increased activity of ESR2A protein (PMID 21269433, 33049310)
- bisphenol A binds to and results in increased activity of ESR2B protein (PMID 21269433, 33049310)
- epigallocatechin gallate affects the reaction [bisphenol A results in increased expression of ESR2B mRNA] (PMID 31126002)
- [Ketoconazole co-treated with bisphenol A] results in increased expression of ESR2B mRNA (PMID 31352099)
- bisphenol A analog binds to and affects the activity of ESRRGA protein (PMID 24744145)
- bisphenol A binds to and affects the activity of ESRRGA protein (PMID 24744145)
- ESRRGA protein results in increased susceptibility to bisphenol A (PMID 24744145)
- bisphenol A promotes the reaction [EZH2 protein binds to OTOP1 promoter] (PMID 37752410)
- Amiodarone inhibits the reaction [bisphenol A results in increased expression of GNRH3 mRNA] (PMID 26653335)
- Fadrozole inhibits the reaction [bisphenol A results in increased expression of GNRH3 mRNA] (PMID 26653335)
- Fulvestrant inhibits the reaction [bisphenol A results in increased expression of GNRH3 mRNA] (PMID 26653335)
- [bisphenol A co-treated with nonylphenol] results in decreased activity of GSR protein (PMID 21805498)
- epigallocatechin gallate affects the reaction [bisphenol A results in increased expression of HAND2 mRNA] (PMID 31126002)
- bisphenol A promotes the reaction [Triiodothyronine results in decreased expression of HBAE3 mRNA] (PMID 22281776)
- [azo rubin S co-treated with bisphenol A] results in decreased expression of HMOX1A mRNA (PMID 38992409)
- [Ketoconazole co-treated with bisphenol A] results in decreased expression of HSD17B1 mRNA (PMID 31352099)
- [nonylphenol co-treated with bisphenol A] results in increased expression of IFNG mRNA (PMID 23606268)
- Fulvestrant inhibits the reaction [bisphenol A results in increased expression of IFNG1 mRNA] (PMID 29195089)
- pyrrolidine dithiocarbamic acid inhibits the reaction [bisphenol A results in increased expression of IFNG1 mRNA] (PMID 29195089)
- [Pam(3)CSK(4) peptide co-treated with bisphenol A] results in decreased expression of IFNPHI1 mRNA (PMID 28806546)
- [Poly I-C co-treated with bisphenol A] results in decreased expression of IFNPHI1 mRNA (PMID 28806546)
- [azo rubin S co-treated with bisphenol A] results in decreased expression of IL10 mRNA (PMID 38992409)
- [nonylphenol co-treated with bisphenol A] results in increased expression of IL10 mRNA (PMID 23606268)
- [azo rubin S co-treated with bisphenol A] results in decreased expression of IL12A mRNA (PMID 38992409)
- [azo rubin S co-treated with bisphenol A] results in increased expression of IL1B mRNA (PMID 38992409)
- Fulvestrant inhibits the reaction [bisphenol A results in increased expression of IL1B mRNA] (PMID 29195089)
- [Luteolin co-treated with bisphenol A] results in increased expression of IL1B mRNA (PMID 39216304)
- [nonylphenol co-treated with bisphenol A] results in increased expression of IL1B mRNA (PMID 23606268)
- pyrrolidine dithiocarbamic acid inhibits the reaction [bisphenol A results in increased expression of IL1B mRNA] (PMID 29195089)
- Fulvestrant inhibits the reaction [bisphenol A results in increased expression of IL6 mRNA] (PMID 29195089)
- pyrrolidine dithiocarbamic acid inhibits the reaction [bisphenol A results in increased expression of IL6 mRNA] (PMID 29195089)
- [nonylphenol co-treated with bisphenol A] results in increased expression of IRAK4 mRNA (PMID 23606268)
- epigallocatechin gallate inhibits the reaction [bisphenol A results in increased expression of KAT6A mRNA] (PMID 31126002)
- [nonylphenol co-treated with bisphenol A] results in increased expression of KEAP1 mRNA (PMID 23606268)
- Fadrozole inhibits the reaction [bisphenol A results in increased expression of KISS1 mRNA] (PMID 26653335)
- Fulvestrant inhibits the reaction [bisphenol A results in increased expression of KISS1 mRNA] (PMID 26653335)
- Amiodarone inhibits the reaction [bisphenol A results in increased expression of KISS1R mRNA] (PMID 26653335)
- Fulvestrant inhibits the reaction [bisphenol A results in increased expression of LDHA protein] (PMID 39855486)
- Fulvestrant inhibits the reaction [bisphenol A results in decreased expression of LDHBA mRNA] (PMID 39855486)
- Amiodarone inhibits the reaction [bisphenol A results in increased expression of LHB mRNA] (PMID 26653335)
- Fadrozole inhibits the reaction [bisphenol A results in increased expression of LHB mRNA] (PMID 26653335)
- graphene oxide inhibits the reaction [bisphenol A results in increased expression of LHB mRNA] (PMID 33370691)
- [bisphenol A co-treated with Pam(3)CSK(4) peptide] results in increased activity of LYZ protein (PMID 28806546)
- [Pam(3)CSK(4) peptide co-treated with bisphenol A] results in increased expression of LYZ mRNA (PMID 28806546)
- [Poly I-C co-treated with bisphenol A] results in increased expression of LYZ mRNA (PMID 28806546)
- [bisphenol A co-treated with Polystyrenes] results in increased expression of MANF mRNA (PMID 28793400)
- AG 1879 inhibits the reaction [bisphenol A results in increased phosphorylation of MAPK1 protein] (PMID 26490843)
- ilomastat inhibits the reaction [bisphenol A results in increased phosphorylation of MAPK1 protein] (PMID 26490843)
- RTKI cpd inhibits the reaction [bisphenol A results in increased phosphorylation of MAPK1 protein] (PMID 26490843)
- U 0126 inhibits the reaction [bisphenol A results in increased phosphorylation of MAPK1 protein] (PMID 26490843)
- AG 1879 inhibits the reaction [bisphenol A results in increased phosphorylation of MAPK3 protein] (PMID 26490843)
- ilomastat inhibits the reaction [bisphenol A results in increased phosphorylation of MAPK3 protein] (PMID 26490843)
- RTKI cpd inhibits the reaction [bisphenol A results in increased phosphorylation of MAPK3 protein] (PMID 26490843)
- U 0126 inhibits the reaction [bisphenol A results in increased phosphorylation of MAPK3 protein] (PMID 26490843)
- [bisphenol A co-treated with Polystyrenes] results in increased expression of MBPA mRNA (PMID 28793400)
- [bisphenol A co-treated with bisphenol B co-treated with bisphenol F co-treated with bisphenol AF] results in decreased expression of MCU mRNA (PMID 37418940)
- [Pam(3)CSK(4) peptide co-treated with bisphenol A] results in increased expression of MMP13A mRNA (PMID 28806546)
- [Poly I-C co-treated with bisphenol A] results in increased expression of MMP13A mRNA (PMID 28806546)
- [Pam(3)CSK(4) peptide co-treated with bisphenol A] results in increased expression of MMP9 mRNA (PMID 28806546)
- [Poly I-C co-treated with bisphenol A] results in increased expression of MMP9 mRNA (PMID 28806546)
- [Pam(3)CSK(4) peptide co-treated with bisphenol A] results in decreased expression of MPX mRNA (PMID 28806546)
- [Poly I-C co-treated with bisphenol A] results in decreased expression of MPX mRNA (PMID 28806546)
- [Pam(3)CSK(4) peptide co-treated with bisphenol A] results in decreased expression of MXA mRNA (PMID 28806546)
- [Poly I-C co-treated with bisphenol A] results in decreased expression of MXA mRNA (PMID 28806546)
- [nonylphenol co-treated with bisphenol A] results in increased expression of MYD88 mRNA (PMID 23606268)
- [Pam(3)CSK(4) peptide co-treated with bisphenol A] results in decreased expression of MYD88 mRNA (PMID 28806546)
- [Poly I-C co-treated with bisphenol A] results in decreased expression of MYD88 mRNA (PMID 28806546)
- [azo rubin S co-treated with bisphenol A] results in decreased expression of NFE2L2A mRNA (PMID 38992409)
- [nonylphenol co-treated with bisphenol A] results in increased expression of NFE2L2A mRNA (PMID 23606268)
- [azo rubin S co-treated with bisphenol A] results in increased expression of NFKB2 mRNA (PMID 38992409)
- [bisphenol A results in increased activity of NOS2 protein] which results in increased abundance of Nitric Oxide (PMID 23606268)
- [nonylphenol co-treated with bisphenol A] results in increased activity of NOS2 protein (PMID 23606268)
- [[nonylphenol co-treated with bisphenol A] results in increased activity of NOS2 protein] which results in increased abundance of Nitric Oxide (PMID 23606268)
- [nonylphenol co-treated with bisphenol A] results in increased expression of NOS2 mRNA (PMID 23606268)
- [azo rubin S co-treated with bisphenol A] results in decreased expression of NQO1 mRNA (PMID 38992409)
- [Ketoconazole co-treated with bisphenol A] results in decreased expression of NR1I2 mRNA (PMID 31352099)
- bisphenol A inhibits the reaction [Triiodothyronine results in increased expression of NR3C1 mRNA] (PMID 21684237)
- bisphenol A inhibits the reaction [Triiodothyronine results in increased expression of NR3C2 mRNA] (PMID 21684237)
- bisphenol A promotes the reaction [Triiodothyronine results in increased expression of OPN1LW1 mRNA] (PMID 22281776)
- bisphenol A promotes the reaction [STM protein binds to OTOP1 promoter] (PMID 37752410)
- Fulvestrant inhibits the reaction [bisphenol A results in decreased expression of PFKFB2A mRNA] (PMID 39855486)
- Fulvestrant inhibits the reaction [bisphenol A results in decreased expression of PKM protein] (PMID 39855486)
- Fulvestrant inhibits the reaction [bisphenol A results in increased expression of PYGL mRNA] (PMID 39855486)
- [Pam(3)CSK(4) peptide co-treated with bisphenol A] results in decreased expression of RAG1 mRNA (PMID 28806546)
- [Pam(3)CSK(4) peptide co-treated with bisphenol A] results in decreased expression of RAG2 mRNA (PMID 28806546)
- [Poly I-C co-treated with bisphenol A] results in decreased expression of RAG2 mRNA (PMID 28806546)
- bisphenol A inhibits the reaction [beta-glycerophosphoric acid results in increased expression of RUNX2A mRNA] (PMID 35780740)
- [nonylphenol co-treated with bisphenol A] results in increased expression of SARM1 mRNA (PMID 23606268)
- [bisphenol A co-treated with bisphenol B co-treated with bisphenol F co-treated with bisphenol AF] results in decreased expression of SCN5LAB mRNA (PMID 37418940)
- [Pam(3)CSK(4) peptide co-treated with bisphenol A] results in decreased expression of SOD1 mRNA (PMID 28806546)
- [Poly I-C co-treated with bisphenol A] results in decreased expression of SOD1 mRNA (PMID 28806546)
- [Pam(3)CSK(4) peptide co-treated with bisphenol A] results in decreased expression of SOD2 mRNA (PMID 28806546)
- [Poly I-C co-treated with bisphenol A] results in decreased expression of SOD2 mRNA (PMID 28806546)
- bisphenol A inhibits the reaction [beta-glycerophosphoric acid results in increased expression of SP7 mRNA] (PMID 35780740)
- bisphenol A inhibits the reaction [SULT1ST2 protein affects the sulfation of Estradiol] (PMID 12943655)
- [SULT1ST2 protein co-treated with Phosphoadenosine Phosphosulfate] affects the sulfation of bisphenol A (PMID 12943655)
- [azo rubin S co-treated with bisphenol A] results in decreased expression of TGFB1A mRNA (PMID 38992409)
- bisphenol A binds to and results in increased activity of THRAA protein (PMID 33049310)
- bisphenol A inhibits the reaction [Triiodothyronine affects the expression of THRAA mRNA] (PMID 21684237)
- bisphenol A analog inhibits the reaction [Triiodothyronine binds to THRB protein] (PMID 29409039)
- bisphenol A inhibits the reaction [Triiodothyronine affects the expression of THRB mRNA] (PMID 21684237)
- bisphenol A inhibits the reaction [Triiodothyronine results in increased expression of THRB mRNA] (PMID 25544063)
- [Pam(3)CSK(4) peptide co-treated with bisphenol A] results in decreased expression of TICAM1 mRNA (PMID 28806546)
- [bisphenol A co-treated with Pam(3)CSK(4) peptide] results in decreased expression of TLR2 mRNA (PMID 28806546)
- [bisphenol A co-treated with Poly I-C] results in decreased expression of TLR2 mRNA (PMID 28806546)
- [nonylphenol co-treated with bisphenol A] results in increased expression of TLR3 mRNA (PMID 23606268)
- [Pam(3)CSK(4) peptide co-treated with bisphenol A] results in decreased expression of TLR3 mRNA (PMID 28806546)
- [Poly I-C co-treated with bisphenol A] results in decreased expression of TLR3 mRNA (PMID 28806546)
- [nonylphenol co-treated with bisphenol A] results in increased expression of TNF mRNA (PMID 23606268)
- [azo rubin S co-treated with bisphenol A] results in increased expression of TNFA mRNA (PMID 38992409)
- [bisphenol A co-treated with Pam(3)CSK(4) peptide] results in decreased expression of TNFA mRNA (PMID 28806546)
- Fulvestrant inhibits the reaction [bisphenol A results in increased expression of TNFA mRNA] (PMID 29195089)
- pyrrolidine dithiocarbamic acid inhibits the reaction [bisphenol A results in increased expression of TNFA mRNA] (PMID 29195089)
- [Luteolin co-treated with bisphenol A] results in increased expression of TNFB mRNA (PMID 39216304)
- [Luteolin co-treated with bisphenol A] results in increased expression of TOX3 mRNA (PMID 39216304)
- [azo rubin S co-treated with bisphenol A] results in increased expression of TP53 mRNA (PMID 38992409)
